Possible Homo sapiens genes, matched automatically to the figure's text: TRIM54, CAVIN4

Caption: The peptidoglycan synthesis pathway is shown on the left in green, and the wall teichoic acid pathway is on the right in purple. Both pathways use the carrier lipid undecaprenol phosphate (UndP). Boxed writing indicates inhibitors and their targets. GlcNAc = N-acetyl glucosamine; MurNAc = N-acetyl muramic acid; ManNAc = N-acetyl mannosamine; FPP = farnesyl pyrophosphate; IPP = isoprene phosphate.
Paper: Lipid-linked cell wall precursors regulate membrane association of bacterial actin MreB. Kathrin Schirner, et al. Nat Chem Biol. 2015 Jan;11(1):38-45. PMC4270829, F1
Pathway figure: Lipid-linked cell wall precursors regulate membrane association of bacterial actin MreB
